Organism: Homo sapiens
EC: 2.1.1.1

## Reactions catalysed
S-Adenosylmethionine + Niacinamide => S-Adenosylhomocysteine + 1-Methylnicotinamide
Niacinamide => 1-Methylnicotinamide

## Function
Catalyzes the N-methylation of nicotinamide and other pyridines to form pyridinium ions. This activity is important for biotransformation of many drugs and xenobiotic compounds.

Enzyme or complex: Nicotinamide N-methyltransferase (NNMT, UniProt P40261)